SLC6A7 (Homo sapiens): relations recorded in Comparative Toxicogenomics Database
Pathway Commons computed the links between genes from records about chemicals. Many just mean that two genes share a chemical or a treatment in the cited papers.

SLC6A7 is affected by CGP 52608 [PMID 28238834]; N(alpha)-methyl-L-tryptophan [PMID 31054353]; aflatoxin B1 [PMID 30157460]; benzo[a]pyrene [PMID 27901495, 30157460]; cadmium dichloride [PMID 21457566]; lead(0) [PMID 28903495].
SLC6A7 is in a complex with RORA.